DFP2 (SGD:S000000077)
GO-CAM causal activity model. Organism: Saccharomyces cerevisiae S288C.

Annotated activities:
- DFP2 has no recorded biological process [no data found: GO_REF:0000015]
- DFP2 has no recorded molecular function [no data found: GO_REF:0000015]
Other statements:
- DFP2 (located in cytoplasm) [mutant phenotype: PMID 12101299]